Data on one enzyme class from the literature (BRENDA)
Reaction: Exohydrolysis of the alpha-D-GalA-(1->2)-alpha-L-Rha bond in rhamnogalacturonan oligosaccharides with initial inversion of configuration releasing D-galacturonic acid from the non-reducing end of rhamnogalacturonan oligosaccharides.

Reaction and mechanism:
- Exohydrolysis of the alpha-D-GalA-(1->2)-alpha-L-Rha bond in rhamnogalacturonan oligosaccharides with initial inversion of configuration releasing D-galacturonic acid from the non-reducing end of rhamnogalacturonan oligosaccharides (mode of action and site of action, overview. RGI endo-hydrolases, RGHs, attack the RGI backbone randomly in an endo-fashion and catalyse bond cleavage of alpha-(1->2) glycosidic bonds between D-GalpA and L-Rhap. The mechanism involves an inversion of the anomeric C1 configuration in galacturonic acid releasing oligosaccharides with beta-D-GalpA at the reducing end and L-Rhap at the non-reducing end as products); Aspergillus aculeatus [Silva 2016]

Natural substrates and products:
- rhamnogalacturonan I + H2O -> ? (RGI, degrading enzymes are active on the RGI backbone of pectin and are thus strictly specific for cleaving bonds in the repetitive [(1->2)-alpha-L-Rhap-(1->4)-alpha-D-GalpA-(1->2)] structure); Aspergillus aculeatus [Silva 2016]

Substrates and products:
- RGI endo-hydrolases, RGHs, attack the RGI backbone randomly in an endo-fashion and catalyse bond cleavage of alpha-(1->2) glycosidic bonds between D-GalpA and L-Rhap. The mechanism involves an inversion of the anomeric C1 configuration in galacturonic acid releasing oligosaccharides with beta-D-GalpA at the reducing end and L-Rhap at the non-reducing end as products. The RGGH type of exo-enzyme cleaves off the terminal nonreducing galacturonosyl residue by catalysing cleavage of alpha-(1->2) glycosidic bonds between D-GalpA and L-Rhap in the non-reducing terminus, releasing single beta-D-GalpA. The RGGH from Aspergillus aculeatus is active towards different types of rhamnogalacturonan I (RGI), for example, pectin or pure RGI, except for the ones with unsaturated GalpA at the nonreducing end. The enzyme displays preference for smaller RGI substrates since it has higher activities towards RGI fragment DP6 than saponified modified hairy regions of rhamnogalacturonan I (MHR-S). Aspergillus aculeatus RGGH shows no activity towards HG sub-strates, for example, polygalacturonic acid or small size GalpA acid oligomers; Aspergillus aculeatus [Silva 2016]
- no activity with: CM-cellulose, crystalline cellulose, xylan from oat spelts, soluble starch, potato arabino-beta-(1,4)-galactan, larchwood arabino-beta-(1,3)/(1,6)-galactan (stractan), linear arabinan, polygalacturonic acid with or without 1 mM CaCl2 added, 4-nitrophenyl-alpha-L-Araf, 4-nitrophenyl-alpha-D-Galp, 4-nitrophenyl-beta-D-Galp, 4-nitrophenyl-alpha-D-Xylp, 4-nitrophenyl-beta-D-Xylp, 4-nitrophenyl-alpha-D-Manp, 4-nitrophenylb-D-Manp, 4-nitrophenyl-alpha-L-Fucp, 4-nitrophenyl-beta-D-Fucp, 4-nitrophenyl-alpha-D-Glcp, 4-nitrophenyl-beta-D-Glcp, 4-nitrophenyl-alpha-L-Rhap, 4-nitrophenyl-beta-D-GlcpA, and 4-nitrophenyl-beta-D-GalpA; Aspergillus aculeatus [Mutter 1998]
- alpha-D-GalA-[(1->2)-alpha-L-Rha-(1->4)-alpha-D-GalA-]2-(1->2)-alpha-L-Rha + H2O -> beta-D-GalA + [alpha-L-Rha-(1->4)-alpha-D-GalA-]2-(1->2)-alpha-L-Rha; Aspergillus aculeatus [Mutter 1998]
- alpha-D-GalA-[(1->2)-alpha-L-Rha-(1->4)-alpha-D-GalA-]3-(1->2)-alpha-L-Rha + H2O -> beta-D-GalA + [alpha-L-Rha-(1->4)-alpha-D-GalA-]3-(1->2)-alpha-L-Rha; Aspergillus aculeatus [Mutter 1998]
- alpha-D-GalA-[(1->2)-alpha-L-Rha-(1->4)-alpha-D-GalA-]4-(1->2)-alpha-L-Rha + H2O -> beta-D-GalA + [alpha-L-Rha-(1->4)-alpha-D-GalA-]4-(1->2)-alpha-L-Rha; Aspergillus aculeatus [Mutter 1998]
- alpha-D-GalA-[(1->2)-alpha-L-Rha-(1->4)-alpha-D-GalA-]5-(1->2)-alpha-L-Rha + H2O -> beta-D-GalA + [alpha-L-Rha-(1->4)-alpha-D-GalA-]5-(1->2)-alpha-L-Rha; Aspergillus aculeatus [Mutter 1998]
- alpha-D-GalA-[(1->2)-alpha-L-Rha-(1->4)-alpha-D-GalA-]6-(1->2)-alpha-L-Rha + H2O -> beta-D-GalA + [alpha-L-Rha-(1->4)-alpha-D-GalA-]6-(1->2)-alpha-L-Rha; Aspergillus aculeatus [Mutter 1998]
- MHR-S + H2O -> D-galactose + ? (i.e. saponified modified hairy regions of rhamnogalacturonan I, from apple pectin, residue remaining after enzymatic liquefaction of pectin); Aspergillus aculeatus [Silva 2016]
- rhamnogalacturonan I + H2O -> D-galactose + ? (RGI DP 6); Aspergillus aculeatus [Silva 2016]
- rhamnogalacturonan I oligosaccharides with alpha-D-GalA at the non-reducing end + H2O -> beta-D-galacturonic acid + shortened rhamnogalacturonan I oligosaccharides with beta-D-galacturonic acid at the reducing end and at the nonreducing en (active toward all rhamnogalacturonan types of substrate, except for those with a 4,5-deoxy-4,5-unsaturated D-galactopyranosyluronic acid at the nonreducing end); Aspergillus aculeatus [Mutter 1998]

KM:
- 0.075 mM for alpha-D-GalA-[(1->2)-alpha-L-Rha-(1->4)-alpha-D-GalA-]3-(1->2)-alpha-L-Rha (40°C, pH 5.0); Aspergillus aculeatus [Mutter 1998]
- 0.085 mM for alpha-D-GalA-[(1->2)-alpha-L-Rha-(1->4)-alpha-D-GalA-]5-(1->2)-alpha-L-Rha (40°C, pH 5.0); Aspergillus aculeatus [Mutter 1998]
- 0.085 mM for rhamnogalacturonan I (pH 5.0, 40°C); Aspergillus aculeatus [Silva 2016]
- 0.21 mM for alpha-D-GalA-[(1->2)-alpha-L-Rha-(1->4)-alpha-D-GalA-]2-(1->2)-alpha-L-Rha (40°C, pH 5.0); Aspergillus aculeatus [Mutter 1998]
- 0.23 mM for MHR-S (pH 5.0, 40°C); Aspergillus aculeatus [Silva 2016]

kcat:
- 1.5 s-1 for alpha-D-GalA-[(1->2)-alpha-L-Rha-(1->4)-alpha-D-GalA-]3-(1->2)-alpha-L-Rha (40°C, pH 5.0); Aspergillus aculeatus [Mutter 1998]
- 1.8 s-1 for alpha-D-GalA-[(1->2)-alpha-L-Rha-(1->4)-alpha-D-GalA-]5-(1->2)-alpha-L-Rha (40°C, pH 5.0); Aspergillus aculeatus [Mutter 1998]
- 2.4 s-1 for alpha-D-GalA-[(1->2)-alpha-L-Rha-(1->4)-alpha-D-GalA-]2-(1->2)-alpha-L-Rha (40°C, pH 5.0); Aspergillus aculeatus [Mutter 1998]

kcat/KM:
- 11 mM-1 s-1 for alpha-D-GalA-[(1->2)-alpha-L-Rha-(1->4)-alpha-D-GalA-]2-(1->2)-alpha-L-Rha (40°C, pH 5.0); Aspergillus aculeatus [Mutter 1998]
- 20 mM-1 s-1 for alpha-D-GalA-[(1->2)-alpha-L-Rha-(1->4)-alpha-D-GalA-]3-(1->2)-alpha-L-Rha (40°C, pH 5.0); Aspergillus aculeatus [Mutter 1998]
- 21 mM-1 s-1 for alpha-D-GalA-[(1->2)-alpha-L-Rha-(1->4)-alpha-D-GalA-]5-(1->2)-alpha-L-Rha (40°C, pH 5.0); Aspergillus aculeatus [Mutter 1998]

Specific activity:
- 16 µmol/min/mg (substrate MHR-S, pH 5.0, 40°C); Aspergillus aculeatus [Silva 2016]
- 21 µmol/min/mg (substrate rhamnogalacturonan I, pH 5.0, 40°C); Aspergillus aculeatus [Silva 2016]

Function:
- evolution (phylogenetic and structural traits of RGI hydrolases, overview. The enzyme belongs to the glycosyl hydrolase family 28, GH28); Aspergillus aculeatus [Silva 2016]

Subunits:
- x * 66000; Aspergillus aculeatus [Silva 2016]
- x * 66000, SDS-PAGE; Aspergillus aculeatus [Mutter 1998]

Molecular weight:
- 66000 Da (x * 66000, SDS-PAGE); Aspergillus aculeatus [Mutter 1998]

pH optimum:
- 4; Aspergillus aculeatus [Silva 2016]
- 4 (McIlvaine buffer); Aspergillus aculeatus [Mutter 1998]

pH range:
- 3.5-4.5 (pH 3.5: about 75% of maximal activity, pH 4.5: about 75% of maximal activity); Aspergillus aculeatus [Mutter 1998]

Temperature optimum:
- 50 °C; Aspergillus aculeatus [Silva 2016]
- 50 °C (NaOAc buffer, pH 5.0); Aspergillus aculeatus [Mutter 1998]

pI:
- 5.1; Aspergillus aculeatus [Silva 2016]
- 5.1 (in isoelectric focusing a major band at pI 5.12 and minor bands at 5.0, 5.07, and 5.2 are found. Preparative isoelectric focusing shows maximal activity of RG-galacturonohydrolase in the collected fractions with a pH of 4.9 and 5.0); Aspergillus aculeatus [Mutter 1998]

pH stability:
- 2.5-7 (most stable for 1 h at 40°C); Aspergillus aculeatus [Mutter 1998]
- 3-6 (most stable for 24 h at 40°C); Aspergillus aculeatus [Mutter 1998]
- 6 (stable up to, unstable above); Aspergillus aculeatus [Silva 2016]

Thermal stability:
- 60 °C (completely stable at for 3 h); Aspergillus aculeatus [Silva 2016]
- 60 °C (stable for at least 3 h); Aspergillus aculeatus [Mutter 1998]

Cloning:
- phylogenetic analysis; Aspergillus aculeatus [Silva 2016]

Enzyme: EC 3.2.1.173: rhamnogalacturonan galacturonohydrolase.
Class: Hydrolases > Glycosylases > Glycosidases, i.e. enzymes that hydrolyse O- and S-glycosyl compounds
Synonyms: RG-galacturonohydrolase
Protein:
- Aspergillus aculeatus [Mutter 1998, Silva 2016]
Names used:
- RG-galacturonohydrolase; Aspergillus aculeatus [Mutter 1998]
- RGGH; Aspergillus aculeatus [Silva 2016]
- RGI exo-hydrolase; Aspergillus aculeatus [Silva 2016]
- RGI galacturonohydrolase; Aspergillus aculeatus [Silva 2016]
- RGI hydrolase; Aspergillus aculeatus [Silva 2016]

References:
[Mutter 1998] Mutter, M.; Beldman, G.; Pitson, S.M.; Schols, H.A.; Voragen, A.G. Rhamnogalacturonan alpha-D-galactopyranosyluronohydrolase. An enzyme that specifically removes the terminal nonreducing galacturonosyl residue in rhamnogalacturonan regions of pectin (1998), Plant Physiol., 117, 153-163.
[Silva 2016] Silva, I.R.; Jers, C.; Meyer, A.S.; Mikkelsen, J.D. Rhamnogalacturonan I modifying enzymes an update (2016), New Biotechnol., 33, 41-54 .